Zfand2b (MGI:MGI:1916068)
Organism: Mus musculus
Type: Gene Ontology causal activity model

Annotated activities:
- Zfand2b acts causally upstream of or within SRP-dependent cotranslational protein targeting to membrane, translocation [GO_REF:0000008]
- Zfand2b has protein binding; input Vcp [PMID 24160817]